MNXR184806: p-cymene methyl hydroxylase

Reaction: 2 H(+) (MNXM1) + 2 Reduced-ferredoxins (MNXM681091) + O2 (MNXM735438) + p-cymene (MNXM8981) = 4-isopropylbenzyl alcohol (MNXM5878) + 2 Oxidized-ferredoxins (MNXM588581) + H2O (WATER)
Mass and charge balanced.
Compounds:
- H(+) (MNXM1; mnx:PROTON), H, charge 1, SMILES [H+]
- Reduced-ferredoxins (MNXM681091; seedM:cpd28082), Fe2S2*8, charge 5, SMILES [*][*][Fe+2]1([*][*])S[Fe+3]([*][*])([*][*])S1
- O2 (MNXM735438; chebi:15379), O2, charge 0, SMILES O=O
- p-cymene (MNXM8981; chebi:28768), C10H14, charge 0, SMILES CC1=CC=C(C(C)C)C=C1
- 4-isopropylbenzyl alcohol (MNXM5878; chebi:27628), C10H14O, charge 0, SMILES CC(C)C1=CC=C(CO)C=C1
- Oxidized-ferredoxins (MNXM588581; seedM:cpd27757), Fe2S2*8, charge 6, SMILES [*][*][Fe+3]1([*][*])S[Fe+3]([*][*])([*][*])S1
- H2O (WATER; mnx:WATER), H2O, charge 0, SMILES [H]O[H]
EC numbers: 1.14.15.25 (p-cymene methyl-monooxygenase)

The same reaction in each source database:
- ModelSEED rxn42816 (p-cymene methyl hydroxylase): O2 + 2 H+ + p-Cymene + 2 Reduced-ferredoxins = H2O + p-Cumic alcohol + 2 Oxidized-ferredoxins
